Organism: Bacillus subtilis 168
Source: SubtiWiki

Genes in order:
1. yoyD (BSU_19579): unknown
2. yodF (BSU_19580): unknown

Repressed by: tnrA

Operon: yoyD to yodF operon
